# Varenicline Drug Metabolism Action Pathway (SMP0143684, PW145352)

Organism: Homo sapiens
Category: Drug Action

## Compounds and other labels in the diagram
Varenicline